# ETV1 (ETS variant transcription factor 1)

Organism: Homo sapiens
Source: PhosphoSitePlus regulatory sites

Modified sites with a known effect (9):
- K33 acetylation: PTNVRKRkFINRDLA | domain ETS_PEA3_N | function: protein stabilization; molecular association, regulation | process: transcription, induced | other binding: DNA (induced) | PMID 12917345
- S94 phosphorylation: KIKKEPHsPCSEISS | domain ETS_PEA3_N | function: activity, induced | process: transcription, induced | PMID 12213813
- K116 acetylation: FKFSYGEkCLYNVSA | domain ETS_PEA3_N | function: protein stabilization; molecular association, regulation | process: transcription, induced | other binding: DNA (induced) | PMID 12917345
- T139 phosphorylation: MRPSNPPtPSSTPVS | domain ETS_PEA3_N | function: activity, induced | process: transcription, induced | PMID 12213813
- T143 phosphorylation: NPPTPSStPVSPLHH | domain ETS_PEA3_N | function: activity, induced | process: transcription, induced | PMID 12213813
- S146 phosphorylation: TPSSTPVsPLHHASP | domain ETS_PEA3_N | function: activity, induced | process: transcription, induced | PMID 12213813
- S191 phosphorylation: HRFRRQLsEPCNSFP | domain ETS_PEA3_N | function: activity, induced | process: transcription, induced | PMID 12213813
- S216 phosphorylation: PMYQRQMsEPNIPFP | domain ETS_PEA3_N | function: activity, induced; protein stabilization; molecular association, regulation | process: carcinogenesis, induced; cell motility, induced; transcription, induced | protein binding: 14-3-3 theta (induced); 14-3-3 epsilon (induced) | note: MMP-1 transcription | PMID 12213813; 23774214
- S334 phosphorylation: PTYQRRGsLQLWQFL | function: molecular association, regulation | process: transcription, induced | other binding: DNA (disrupted) | PMID 12213813; 25866208

Protein type: DNA-binding; Oncoprotein; Transcription factor
UniProt: P50549
